Organism: Candida albicans (Yeast)

Sub-pathway: L-leucine from 3-methyl-2-oxobutanoate
Step 3 of 4: 3-isopropylmalate dehydrogenase, gene LEU2, UniProt P87186, EC 1.1.1.85
  (2R,3S)-3-isopropylmalate + NAD(+) = 4-methyl-2-oxopentanoate + CO2 + NADH [RHEA:32271]
  Cofactors: Mg(2+), Mn(2+)
  Location: Cytoplasm

Pathway: L-leucine biosynthesis (amino-acid biosynthesis) in Candida albicans (Yeast).
